Relations of Homo sapiens ATP2C2-AS1 in Comparative Toxicogenomics Database, through Pathway Commons

ATP2C2-AS1 is affected by aristolochic acid A [PMID 33212167].